PMP3 (SGD:S000002684)
Organism: Saccharomyces cerevisiae S288C
Type: Gene Ontology causal activity model

Annotated activities:
- PMP3 acts in monoatomic cation transport [mutant phenotype: PMID 10835350]
- PMP3 acts in regulation of membrane potential [mutant phenotype: PMID 10835350]
- PMP3 has phosphatidic acid binding [direct assay: PMID 26303201]
- PMP3 has phosphatidylinositol-3,5-bisphosphate binding [direct assay: PMID 26303201]
- PMP3 has phosphatidylinositol-3-phosphate binding [direct assay: PMID 26303201]
- PMP3 has sphingolipid binding [direct assay: PMID 26303201]
Other statements:
- PMP3 (located in cell periphery) [high throughput direct assay: PMID 26928762]
- PMP3 (located in plasma membrane) [direct assay: PMID 10835350]